Organism: Homo sapiens
Source: UniProt keyword, keyword

Members (40):
1. BTC, CAT, EREG, FGF1, FGF2, FGF3, FGF4, FGF5, FGF6, FGF7, FGF8, FGF9, GAREM1, GKN1, IGF2, IL1A, IL1B, ITGB1BP1, MACC1, MDK, OSM, PDGFA, PDGFB, PDGFC, PDGFD, PGF, PPBP, PROK1, PTN, TGFA, TGFB1, TGFB2, TGFB3, THBS4, VEGFA, VEGFB, VEGFC, VEGFD, YBX1, ZNF16

Category: Mitogen